Candidate Homo sapiens genes, from OCR of the figure and alias matching: ABHD5, DGAT2, DGAT1, LZTR1, APOE

Caption: Model for HCV assembly and release. HCV morphogenesis likely occurs at contact sites between the ER-embedded replication machinery and envelope glycoproteins on one side, and the core-coated lipid droplets on the other side. This localization of the assembly complexes might facilitate the access to the lipoprotein pathway, with the incorporation of apolipoproteins and an excess of neutral lipids into nascent lipo-viral particles. A few host factors involved in HCV assembly are represented. Note that it is unclear how virus and lipoprotein morphogenesis converge. Please refer to the main text and references for discussion on this topic. The bottom left box illustrates the only committed steps in the triglyceride metabolism: the switch between diacylglycerol (DAG) and triacylglycerol (TAG), representing the last step in TAG synthesis and the first step in TAG lipolysis, respectively. Switching from DAG to TAG corresponds to a change in lipid polarity: the TAGs are apolar and excluded from membranes, therefore their accumulation promotes lipid droplet biogenesis, while the DAGs are polar and serve as intermediates to draw triglycerides from the lipid droplet inner core during lipolysis. We recommend the interested reader to refer to the review by Pol A. et al. for a comprehensive overview of the triglyceride metabolism [].
Paper: HCV Pit Stop at the Lipid Droplet: Refuel Lipids and Put on a Lipoprotein Coat before Exit. Gabrielle Vieyres, et al. Cells. 2019 Mar;8(3):233. PMC6468556, F4
Pathway figure: Model for HCV assembly and release
